Apoa1, apolipoprotein A-I (Mus musculus)
========================================

Lipid-related gene in the LIPID MAPS Proteome Database (LMP000300). Gene ID 11806. UniProt Q00623.

Synonyms: Alp-1; Apoa-1; Brp-14; Ltw-1; Lvtw-1; Sep-1; Sep-2; Sep2; apo-AI; apoA-I
Alternate names: apolipoprotein A-I; apolipoprotein A1
Map Location: 9 A2-A4 9 25.36 cM
Summary: This gene encodes a preproprotein that is proteolytically cleaved to yield a signal peptide and a proproptein that is subsequently processed to generate the active mature peptide. The encoded protein is the major protein component of plasma high density lipoprotein (HDL). This protein facilitates the removal of cholesterol and other fats from tissues by transporting them to the liver for excretion. This protein is a cofactor for lecithin cholesterolacyltransferase, an enzyme that catalyzes the conversion of free cholesterol to cholesteryl esters. Mutations in this gene in humans causes familial HDL deficiency, Tangier disease and familial visceral amyloidosis. Similar clinical features are exhibited by mice with mutations in this gene. This gene is clustered with three other apolipoprotein genes on chromosome 9. [provided by RefSeq, Dec 2013]
Function: Participates in the reverse transport of cholesterol from tissues to the liver for excretion by promoting cholesterol efflux from tissues and by acting as a cofactor for the lecithin cholesterol acyltransferase (LCAT). As part of the SPAP complex, activates spermatozoa motility.
Ptm: Glycosylated. {ECO:0000250}.
Ptm: May be acylated.
Ptm: Palmitoylated. {ECO:0000250}.
Ptm: Phosphorylation sites are present in the extracellular medium. {ECO:0000250}.
Similarity: Belongs to the apolipoprotein A1/A4/E family. {ECO:0000305}.
Subcellular Location: Secreted.
Subunit: Interacts with APOA1BP and CLU. Component of a sperm activating protein complex (SPAP), consisting of APOA1, an immunoglobulin heavy chain, an immunoglobulin light chain and albumin. Interacts with NDRG1 (By similarity). {ECO:0000250}.
Tissue Specificity: Major protein of plasma HDL, also found in chylomicrons.
KEGG pathways: African trypanosomiasis; Fat digestion and absorption; Vitamin digestion and absorption
GO function: beta-amyloid binding (IEA); cholesterol binding (IEA); cholesterol transporter activity (IDA); high-density lipoprotein particle binding (IDA); identical protein binding (IPI); lipase inhibitor activity (IEA); lipid binding (IDA); lipid transporter activity (IDA); lipoprotein particle binding (IDA); phosphatidylcholine-sterol O-acyltransferase activator activity (IEA); phospholipid binding (IEA); phospholipid transporter activity (IEA)
GO process: adrenal gland development (IMP); blood vessel endothelial cell migration (IMP); cholesterol biosynthetic process (IMP); cholesterol efflux (IDA); cholesterol homeostasis (IEA); cholesterol import (IEA); cholesterol metabolic process (IMP); cholesterol transport (IDA); endothelial cell proliferation (IMP); glucocorticoid metabolic process (IMP); G-protein coupled receptor signaling pathway (IEA); high-density lipoprotein particle assembly (IEA); lipid storage (IMP); lipoprotein biosynthetic process (IMP); negative regulation of cell adhesion molecule production (IEA); negative regulation of cytokine secretion involved in immune response (IEA); negative regulation of heterotypic cell-cell adhesion (IEA); negative regulation of hydrolase activity (IGI); negative regulation of inflammatory response (IEA); negative regulation of interleukin-1 beta secretion (IEA); negative regulation of lipase activity (IEA); negative regulation of tumor necrosis factor-mediated signaling pathway (IEA); negative regulation of very-low-density lipoprotein particle remodeling (IEA); organ regeneration (IEA); peptidyl-methionine modification (ISS); phosphatidylcholine biosynthetic process (IEA); phospholipid efflux (IEA); phospholipid homeostasis (IEA); phospholipid metabolic process (IMP); positive regulation of cholesterol esterification (IEA); positive regulation of hydrolase activity (IEA); positive regulation of transferase activity (IMP); protein oxidation (ISS); protein stabilization (IEA); regulation of Cdc42 protein signal transduction (IEA); regulation of intestinal cholesterol absorption (IDA); regulation of protein phosphorylation (IDA); response to drug (IEA); response to estrogen (IEA); response to nutrient (IEA); reverse cholesterol transport (IEA); triglyceride homeostasis (IEA)
GO component: blood microparticle (IEA); cytosol (TAS); endocytic vesicle (IEA); extracellular region (IDA); extracellular space (IDA); extracellular vesicular exosome (IEA); nucleus (IEA); spherical high-density lipoprotein particle (IEA); very-low-density lipoprotein particle (IEA)
Domains: Apolipoprotein A/E